A KEGG ortholog group

Reactions catalysed
* Guanosine 3'-diphosphate 5'-triphosphate + H2O <=> Guanosine 3',5'-bis(diphosphate) + Orthophosphate (R03409)

Pathways
* Purine metabolism (map00230)
* Metabolic pathways (map01100)

Functional classification
* Enzymes > 3. Hydrolases > 3.6  Acting on acid anhydrides > 3.6.1  In phosphorus-containing anhydrides > 3.6.1.11  exopolyphosphatase
* Enzymes > 3. Hydrolases > 3.6  Acting on acid anhydrides > 3.6.1  In phosphorus-containing anhydrides > 3.6.1.40  guanosine-5'-triphosphate,3'-diphosphate phosphatase

This ortholog is exopolyphosphatase / guanosine-5'-triphosphate,3'-diphosphate pyrophosphatase.
KEGG ortholog K01524
Symbol: ppx-gppA
EC: 3.6.1.11, 3.6.1.40

Genes in model organisms
* Escherichia coli K-12 MG1655: ppx, gpp
* Mycobacterium tuberculosis H37Rv: Rv0496, Rv1026
* Pseudomonas aeruginosa PAO1: ppx
* Synechocystis sp. PCC 6803: ppx

Cross-references
* COG: COG0248
* GO: 0004309 0008894

References
* Lindner SN et al. Exopolyphosphatases PPX1 and PPX2 from Corynebacterium glutamicum. Appl Environ Microbiol 75:3161-70 (2009) doi:10.1128/AEM.02705-08
* Keasling JD et al. Guanosine pentaphosphate phosphohydrolase of Escherichia coli is a long-chain exopolyphosphatase. Proc Natl Acad Sci U S A 90:7029-33 (1993) PMID:8394006
* Kristensen O et al. Structure of the PPX/GPPA phosphatase from Aquifex aeolicus in complex with the alarmone ppGpp. J Mol Biol 375:1469-76 (2008) doi:10.1016/j.jmb.2007.11.073
